A KEGG ortholog group

## Functional classification
KEGG Orthology (KO) > Brite Hierarchies > Protein families: genetic information processing > Membrane trafficking
Membrane trafficking > Exocytosis > Calcium ion-dependent exocytosis > Acrosomal exocytosis proteins

Name of this ortholog: sperm equatorial segment protein 1
KEGG ortholog K19923
Symbol: SPESP1

## Genes in model organisms
Homo sapiens (human): SPESP1
Mus musculus (house mouse): Spesp1
Rattus norvegicus (rat): Spesp1

## References
Wolkowicz MJ et al. Equatorial segment protein defines a discrete acrosomal subcompartment persisting throughout acrosomal biogenesis. Biol Reprod 69:735-45 (2003) PMID:12773409
